MNXR168713: reaction in the MetaNetX namespace

Reaction: 1,2-dihexadecanoyl-sn-glycero-3-phospho-(1D-myo-inositol) + phosphate = 1,2-dihexadecanoyl-sn-glycero-3-phospho-(1D-myo-inositol-3-phosphate) + H2O
Mass and charge balanced.

The same reaction in each source database:
- Rhea 45640: 1,2-dihexadecanoyl-sn-glycero-3-phospho-(1D-myo-inositol-3-phosphate) + H2O = 1,2-dihexadecanoyl-sn-glycero-3-phospho-(1D-myo-inositol) + phosphate
